Organism: Proteus mirabilis HI4320
Source: RegPrecise 3
Regulator type: Transcription factor
Regulation mode: repressor (activator)
Size: 6 genes in 3 operons
Method: comparative genomics reconstruction; positions are relative to the first gene's start codon

Regulated operons:
Operon galR
  Site: AAGTGTAAACGCTTTCCTTT at -168 (score 5.3)
  galR (PMI1947): galactose operon repressor galR
Operon sglT
  Sites: TATTGTAACCGTTATCAAAC at -249 (score 4.8); AAGTGGAAACGTTTACATTA at -58 (score 5.7)
  sglT (PMI1946): predicted sodium/galactose cotransporter
Operon galE-galT-galK-galM
  Sites: TAATGTAATCGTTTACTTTT at -259 (score 5.3); GCGTGTAAACGTTTACACTA at -126 (score 6.1)
  galE (PMI1951): UDP-galactose-4-epimerase
  galT (PMI1950): galactose-1-phosphate uridylyltransferase
  galK (PMI1949): galactokinase
  galM (PMI1948): galactose-1-epimerase (mutarotase)

Regulon: GalR/GalS regulon
Biological process: Galactose utilization
Effector: Galactose
Regulator family: LacI
Regulator locus tag: PMI1947
Regulog: GalR/GalS - Enterobacteriales
